HNRNPH3 (Homo sapiens): relations recorded in Comparative Toxicogenomics Database
Pathway Commons computed the links between genes from records about chemicals. Many just mean that two genes share a chemical or a treatment in the cited papers.

HNRNPH3 has its expression controlled by FGF2 [PMID 37664457]; INS [PMID 28628672]; NOG [PMID 27188386].
HNRNPH3 has its state changed by ATOX1 [PMID 15359738, 32278528]; ATP7A [PMID 11350187, 14985339, 15359738, 15467011, 15923132, 21336677 and 5 more]; ATP7B [PMID 15359738, 16549536, 24368744, 24522273, 32278528]; CLDN3 [PMID 15359738, 23053666]; CLDN4 [PMID 15359738, 23053666]; MTHFR [PMID 15359738, 24583748]; OGA; SCO1 [PMID 15359738, 21563821]; SCO2 [PMID 15359738, 21563821, 23345593]; SELENBP1 [PMID 15359738, 23720494]; SLC31A1 [PMID 15359738, 25594011, 32278528]; SLC31A2 [PMID 15359738, 24522273]; SMIM1 [PMID 15359738, 23720494].
HNRNPH3 is affected by 17beta-hydroxy-17-methylestra-4,9,11-trien-3-one [PMID 17152098]; 2,3,7,8-tetrachlorodibenzodioxine [PMID 20106945, 21215274, 21632981]; 3,3',5-triiodo-L-thyronine [PMID 23397585]; 3-isobutyl-1-methyl-7H-xanthine [PMID 28628672]; 4,4'-sulfonyldiphenol [PMID 31601247]; Copper; Delta(9)-tetrahydrocannabinol [PMID 29691375]; FR900359 [PMID 37730182]; Mercury [PMID 16823088]; N(alpha)-methyl-L-tryptophan [PMID 31054353]; Resveratrol [PMID 23557933]; aflatoxin B1 [PMID 27153756]; all-trans-retinoic acid [PMID 17098229]; aristolochic acid A [PMID 33212167]; benzo[a]pyrene [PMID 20097212, 24464499, 27901495]; benzo[a]pyrene diol epoxide I [PMID 19150397]; bisphenol A [PMID 20678512, 28628672, 29275510, 32156529, 33376534]; bisphenol F [PMID 28628672, 34186270]; caffeine [PMID 35688186]; cisplatin [PMID 27392435, 27594783]; copper(II) sulfate [PMID 19549813]; coumestrol [PMID 19167446]; cyclosporin A [PMID 20106945, 21632981, 25562108]; dexamethasone [PMID 28628672]; dorsomorphin [PMID 27188386].
HNRNPH3 is affected by enzyme inhibitor [PMID 23301498]; hydrogen peroxide [PMID 18951874, 21179406]; indometacin [PMID 28628672]; ivermectin [PMID 32959892]; leflunomide [PMID 28988120]; methyl methanesulfonate [PMID 23649840]; methylparaben [PMID 31745603]; paracetamol [PMID 21420995, 33387578]; phenylmercury acetate [PMID 26272509, 27188386]; quercetin [PMID 17292933]; resorcinol [PMID 22623647]; ribonucleotide; silicon dioxide [PMID 25895662]; tamoxifen [PMID 17098229]; theophylline [PMID 18951874]; trichostatin A [PMID 28542535]; valproic acid [PMID 23179753, 24383497, 25979313, 26272509, 27188386, 28001369].